Organism: Thermosipho melanesiensis (strain DSM 12029 / CIP 104789 / BI429)

Sub-pathway: D-glyceraldehyde 3-phosphate and beta-D-fructose 6-phosphate from D-ribose 5-phosphate and D-xylulose 5-phosphate (non-oxidative stage)
Step 2 of 3: Transaldolase, gene tal (Tmel_1619), UniProt A6LNG2, EC 2.2.1.2
  D-sedoheptulose 7-phosphate + D-glyceraldehyde 3-phosphate = D-erythrose 4-phosphate + beta-D-fructose 6-phosphate [RHEA:17053]
  Location: Cytoplasm
  Evidence for the pathway: by sequence model

Pathway: pentose phosphate pathway (carbohydrate degradation) in Thermosipho melanesiensis (strain DSM 12029 / CIP 104789 / BI429).
